Reaction: 3-hydroxydecanoylcarnitine (MNXM729381) [side 1] = 3-hydroxydecanoylcarnitine (MNXM729381) [side 2]
Mass and charge balanced. Transport between compartments.
Compounds:
- 3-hydroxydecanoylcarnitine (MNXM729381; chebi:73051), C17H33NO5, charge 0, SMILES CCCCCCCC(O)CC(=O)OC(CCC(=O)[O-])[N+](C)(C)C

The same reaction in each source database:
- BiGG: 3-hydroxydecanoylcarnitine [extracellular] = 3-hydroxydecanoylcarnitine [cytosol]
- BiGG: 3-hydroxydecanoylcarnitine [model boundary] = 3-hydroxydecanoylcarnitine [extracellular]
- VMH: 3-hydroxydecanoylcarnitine [extracellular] => 3-hydroxydecanoylcarnitine [cytosol]
- VMH: 3-hydroxydecanoylcarnitine [cytosol] => 3-hydroxydecanoylcarnitine [extracellular]

Names: Transport of 3-hydroxydecanoyl carnitine into extra cellular space; Exchange reaction for 3-hydroxydecanoyl carnitine

Source identifiers: BiGG DECCRNe, BiGG EX_3deccrn_e, VMH 3DECCRNtr, VMH DECCRNe
MetaNetX MNXR97224
